Kinetic measurements of one enzymatic reaction
Candida albicans: sterol 14alpha-demethylase (EC 1.14.14.154), ERG11 (P10613). Source: Structural analyses of Candida albicans sterol 14α-demethylase complexed with azole drugs address the molecular basis of azole-mediated inhibition of fungal sterol biosynthesis (PMID 28258218).
  forward direction

Reaction: Obtusifoliol + CYP51 <-> Enzyme-ligand complex (SABIO-RK)